Pathway figure: Diagram illustrates signalling pathways for adrenergic and neuropeptide Y receptors in sensory ganglia
Paper: Contribution of Sympathetic Sensory Coupling to Craniofacial Nociception. Brian Edwin Cairns, et al. Orthod Craniofac Res. 2025 Jun 04;28(Suppl 1). PMC12927135, F3

Caption: The diagram illustrates signalling pathways for adrenergic and neuropeptide Y receptors in sensory ganglia. The dotted line indicates a theoretical excitatory pathway for activation of Y2 receptors. AC, adenylate cyclase; Cai ++, internal calcium concentration; DAG, diacylglycerol; HCN, hyperpolarisation‐activated cyclic nucleotide‐gated ion channel; IP3, inositol triphosphate; NaV, Voltage‐gated sodium channel; PIP2, phosphatidylinositol 4.5‐bisphosphate; PKA, phosphokinase A; PLC, phospholipase C; TrpV1, transient receptor potential vanilloid 1 channel
